Relations of Homo sapiens B4GALT6 in PathBank, through Pathway Commons
Pathway Commons derived these pairs by rule from the database's reactions. Any PMIDs belong to those reactions, and may not test the pair.

B4GALT6 catalyses a step that precedes the step catalysed by CANT1.